DTTP biosynthesis in Escherichia coli O7:K1 (strain IAI39 / ExPEC)

Class: Pyrimidine metabolism

Member: Thymidylate synthase, gene thyA (ECIAI39_3246), UniProt B7NVX2, EC 2.1.1.45
  dUMP + (6R)-5,10-methylene-5,6,7,8-tetrahydrofolate = 7,8-dihydrofolate + dTMP [RHEA:12104]
  Location: Cytoplasm
  Function: Catalyzes the reductive methylation of 2'-deoxyuridine-5'-monophosphate (dUMP) to 2'-deoxythymidine-5'-monophosphate (dTMP) while utilizing 5,10-methylenetetrahydrofolate (mTHF) as the methyl donor and reductant in the reaction, yielding dihydrofolate (DHF) as a by-product. This enzymatic reaction provides an intracellular de novo source of dTMP, an essential precursor for DNA biosynthesis.
  Evidence for the pathway: by sequence model
